Glycerophospholipid metabolism is induced in parasitized A
Lipidomics and RNA-Seq Study of Lipid Regulation in Aphis gossypii parasitized by Lysiphlebia japonica. Gao XueKe, et al. Sci Rep. 2017;7:1364. PMC5431011, Figure 7

Glycerophospholipid metabolism is induced in parasitized A. gossypii. Pathway of select glycerophospholipid metabolites from the KEGG database with indications of quantified lipid classes and genes significantly regulated in parasitized aphids. Red and green colored boxes indicate increased and decreased expression levels of genes in parasitized aphids, respectively. Yellow boxes indicate decreased lipid classes and blue boxes indicate high expression of glycerophospholipids. In the fat synthesis pathway, acetyl CoA is an intermediate between the TCA cycle and the fat synthesis pathway. Besides, G3P is the intermediate between glycolysis and the fat synthesis pathway. TAGs are produced by G3P and acyl-coenzyme A; while G3P is converted to glyceraldehyde 3-phosphate (GAP) via glycolysis, and acyl CoA is converted to palmityl coenzyme A and acyl-coenzyme A. Some genes in the glycolytic pathway and TCA cycle that are believed to stimulate the phospholipid metabolic pathways are also shown. DHAP, dihydroxyacetone phosphate; Lpgat1, lysophosphatidylglycerol acyltransferase 1; gk, glycerol kinase.

Possible Homo sapiens genes, matched automatically to the figure's text: ACY1, CS, TG, GPAM, LPL, CDS1, PGS1, AGPAT3, LPGAT1, PLA2G2E, PC
